MNXR155102: CDP-diacylglycerol synthase(20:5(5Z,8Z,11Z,14Z,17Z)/16:0)

Reaction: CDP-1,2-diacyl-sn-glycerol(20:5(5Z,8Z,11Z,14Z,17Z)/16:0) (MNXM1092667) + diphosphate (MNXM11) = 1-5,8,11,14,17-eicosapentaenoyl-2-hexadecanoyl-sn-glycerol-3-phosphate (MNXM1093573) + CTP (MNXM1103718)
Not balanced or not checked.
Compounds:
- CDP-1,2-diacyl-sn-glycerol(20:5(5Z,8Z,11Z,14Z,17Z)/16:0) (MNXM1092667; biggM:cdp12dgr205n3160)
- diphosphate (MNXM11; chebi:33019), HO7P2, charge -3, SMILES [H]OP(=O)([O-])OP(=O)([O-])[O-]
- 1-5,8,11,14,17-eicosapentaenoyl-2-hexadecanoyl-sn-glycerol-3-phosphate (MNXM1093573; biggM:pa205n3160)
- CTP (MNXM1103718; chebi:37563), C9H12N3O14P3, charge -4, SMILES NC1=NC(=O)N([C@@H]2O[C@H](COP(=O)([O-])OP(=O)([O-])OP(=O)([O-])[O-])[C@@H](O)[C@H]2O)C=C1

The same reaction in each source database:
- BiGG CDPDAGS_EPA_PALM_c (CDP-diacylglycerol synthase(20:5(5Z,8Z,11Z,14Z,17Z)/16:0)): Diphosphate + CDP-1,2-diacyl-sn-glycerol(20:5(5Z,8Z,11Z,14Z,17Z)/16:0) = CTP C9H12N3O14P3 + H+ + 1-5,8,11,14,17-eicosapentaenoyl-2-hexadecanoyl-sn-glycerol-3-phosphate
- BiGG CDPDAGS_EPA_PALM_h (CDP-diacylglycerol synthase (20:5(5Z,8Z,11Z,14Z,17Z)/16:0) chloroplast): Diphosphate + CDP-1,2-diacyl-sn-glycerol(20:5(5Z,8Z,11Z,14Z,17Z)/16:0) = CTP C9H12N3O14P3 + H+ + 1-5,8,11,14,17-eicosapentaenoyl-2-hexadecanoyl-sn-glycerol-3-phosphate
